Oxygen (part 8 of 15)
Homo sapiens, Comparative Toxicogenomics Database, MeSH D010100

- [Oxygen deficiency co-treated with Blood Glucose deficiency] results in increased expression of MMP9 protein (PMID 31816286)
- Oxygen deficiency inhibits the reaction [Chloroquine results in decreased expression of MMP9 mRNA] (PMID 24273604)
- Resveratrol inhibits the reaction [Oxygen deficiency results in increased expression of MMP9 mRNA] (PMID 18674879)
- trichostatin A inhibits the reaction [Oxygen deficiency results in increased expression of MMP9 mRNA] (PMID 26509796)
- trichostatin A inhibits the reaction [Oxygen deficiency results in increased expression of MMP9 protein] (PMID 26509796)
- zafirlukast inhibits the reaction [[Oxygen deficiency co-treated with Blood Glucose deficiency] results in increased expression of MMP9 mRNA] (PMID 31816286)
- zafirlukast inhibits the reaction [[Oxygen deficiency co-treated with Blood Glucose deficiency] results in increased expression of MMP9 protein] (PMID 31816286)
- 1,2-Dihydroxybenzene-3,5-Disulfonic Acid Disodium Salt inhibits the reaction [Oxygen affects the localization of MRTFA protein] (PMID 23517783)
- Cytochalasin D inhibits the reaction [Oxygen affects the localization of MRTFA protein] (PMID 23517783)
- exoenzyme C3, Clostridium botulinum inhibits the reaction [Oxygen affects the localization of MRTFA protein] (PMID 23517783)
- Oxygen results in increased expression of and affects the localization of MRTFA protein (PMID 23517783)
- MT3 protein affects the susceptibility to Oxygen (PMID 12763630)
- MT3 protein results in decreased susceptibility to Oxygen (PMID 12058024)
- Curcumin analog inhibits the reaction [Oxygen deficiency results in increased phosphorylation of MTOR protein] (PMID 20554536)
- [dictamnine co-treated with Oxygen deficiency] results in decreased phosphorylation of MTOR protein (PMID 30266538)
- [Oxygen deficiency co-treated with Sirolimus] results in decreased expression of MTOR protein (PMID 17968710)
- shikonin inhibits the reaction [Oxygen deficiency results in increased phosphorylation of MTOR protein] (PMID 28684144)
- Sirolimus inhibits the reaction [Oxygen deficiency results in increased expression of MTOR mRNA] (PMID 17968710)
- [amurensin G results in decreased activity of SIRT1 protein] inhibits the reaction [Oxygen deficiency results in decreased expression of MYC protein] (PMID 22245592)
- [betulin co-treated with Oxygen deficiency] results in decreased expression of MYC protein (PMID 33181113)
- [Betulinic Acid co-treated with Oxygen deficiency] results in decreased expression of MYC protein (PMID 33181113)
- GSK1210151A inhibits the reaction [Oxygen deficiency results in increased expression of MYC mRNA] (PMID 27292261)
- [(+)-JQ1 compound co-treated with Oxygen deficiency] results in decreased expression of MYC mRNA (PMID 27292261)
- molibresib inhibits the reaction [Oxygen deficiency results in increased expression of MYC mRNA] (PMID 27292261)
- [Oxygen deficiency co-treated with GSK1210151A] results in decreased expression of MYC mRNA (PMID 27292261)
- Oxygen deficiency promotes the reaction [SIRT1 protein binds to MYC protein] (PMID 22245592)
- Oxygen deficiency results in increased phosphorylation of and results in increased stability of and results in increased expression of MYC protein (PMID 24236059)
- SIRT1 protein affects the reaction [Oxygen deficiency results in decreased expression of MYC protein] (PMID 22245592)
- USP28 protein inhibits the reaction [Oxygen deficiency results in increased degradation of MYC protein] (PMID 20046830)
- 3,5-bis(2-fluorobenzylidene)piperidin-4-one inhibits the reaction [Oxygen deficiency results in increased expression of MYD88 mRNA] (PMID 23452621)
- Curcumin inhibits the reaction [Oxygen deficiency results in increased expression of MYD88 mRNA] (PMID 23452621)
- Genistein inhibits the reaction [Oxygen deficiency results in increased expression of MYD88 mRNA] (PMID 23452621)
- Plant Extracts inhibits the reaction [Oxygen deficiency results in increased expression of MYD88 mRNA] (PMID 23452621)
- Resveratrol inhibits the reaction [Oxygen deficiency results in increased expression of MYD88 mRNA] (PMID 23452621)
- [3,5-bis(2-fluorobenzylidene)piperidin-4-one co-treated with Oxygen deficiency] results in decreased expression of NAIP protein (PMID 23452621)
- [Curcumin co-treated with Oxygen deficiency] results in decreased expression of NAIP protein (PMID 23452621)
- [Genistein co-treated with Oxygen deficiency] results in decreased expression of NAIP protein (PMID 23452621)
- [Plant Extracts co-treated with Oxygen deficiency] results in decreased expression of NAIP protein (PMID 23452621)
- [Resveratrol co-treated with Oxygen deficiency] results in decreased expression of NAIP protein (PMID 23452621)
- [Oxygen deficiency co-treated with Catechin] results in increased expression of NCF1 mRNA (PMID 35883890)
- [Oxygen deficiency co-treated with Catechin] results in decreased expression of NCF2 mRNA (PMID 35883890)
- ND6 gene mutant form affects the susceptibility to Oxygen deficiency (PMID 15248896)
- 1-cyclopropyl-4-(4-((5-methyl-3-(3-(4-(trifluoromethoxy)phenyl)-1,2,4-oxadiazol-5-yl)-1H-pyrazol-1-yl)methyl)pyridin-2-yl)piperazine inhibits the reaction [Oxygen deficiency results in increased expression of NDNF mRNA] (PMID 24403227)
- 1,2-bis(2-aminophenoxy)ethane N,N,N',N'-tetraacetic acid acetoxymethyl ester inhibits the reaction [Oxygen deficiency results in increased expression of NDRG1 mRNA] (PMID 10646848)
- Carbon Monoxide inhibits the reaction [Oxygen deficiency results in increased expression of NDRG1 mRNA] (PMID 11006124)
- Carbon Monoxide inhibits the reaction [Oxygen deficiency results in increased expression of NDRG1 protein] (PMID 11006124)
- (+)-JQ1 compound inhibits the reaction [Oxygen deficiency results in increased expression of NDRG1 mRNA] (PMID 27292261)
- Oxygen affects the reaction [Oxygen deficiency results in increased expression of NDRG1 protein] (PMID 11006124)
- [Oxygen deficiency co-treated with VHL protein] results in increased expression of NDRG1 mRNA (PMID 12767066)
- Oxygen deficiency results in increased expression of and affects the localization of NDRG1 protein (PMID 24066183)
- Oxygen inhibits the reaction [Oxygen deficiency results in increased expression of NDRG1 mRNA] (PMID 11006124)
- Cyclosporine inhibits the reaction [Oxygen deficiency affects the localization of NFATC1 protein] (PMID 19028555)
- 2-tert-butylhydroquinone promotes the reaction [Oxygen deficiency results in increased expression of NFE2L2 protein] (PMID 34023435)
- [Ascorbic Acid co-treated with alpha-Tocopherol co-treated with ferulic acid] promotes the reaction [[Ozone co-treated with Oxygen] results in increased localization of NFE2L2 protein] (PMID 26270818)
- GSK3235025 inhibits the reaction [Oxygen deficiency results in decreased expression of NFE2L2 protein] (PMID 31885778)
- NFE2L2 protein affects the susceptibility to Oxygen deficiency (PMID 29966676)
- [Oxygen co-treated with Glucose] inhibits the reaction [[Oxygen deficiency co-treated with Glucose deficiency] results in decreased expression of NFE2L2 protein] (PMID 28400208)
- [Oxygen deficiency co-treated with Glucose deficiency] results in decreased expression of NFE2L2 protein (PMID 28400208)
- Oxygen deficiency results in increased expression of and affects the localization of NFE2L2 protein (PMID 29966676)
- [Ozone co-treated with Oxygen] results in increased expression of and results in increased localization of NFE2L2 protein (PMID 26270818, 29864481)
- Particulate Matter inhibits the reaction [[Oxygen co-treated with Glucose] inhibits the reaction [[Oxygen deficiency co-treated with Glucose deficiency] results in decreased expression of NFE2L2 protein]] (PMID 28400208)
- Vehicle Emissions inhibits the reaction [[Oxygen co-treated with Glucose] inhibits the reaction [[Oxygen deficiency co-treated with Glucose deficiency] results in decreased expression of NFE2L2 protein]] (PMID 28400208)
- 3,5-bis(2-fluorobenzylidene)piperidin-4-one inhibits the reaction [Oxygen deficiency affects the localization of NFKB1 protein] (PMID 23452621)
- AG 1879 inhibits the reaction [Oxygen deficiency promotes the reaction [NFKB1 protein binds to NFKB1 protein]] (PMID 17671207)
- AG 1879 inhibits the reaction [Oxygen deficiency promotes the reaction [NFKB1 protein binds to RELA protein]] (PMID 17671207)
- Curcumin inhibits the reaction [Oxygen deficiency affects the localization of NFKB1 protein] (PMID 23452621)
- diphenyleneiodonium inhibits the reaction [Oxygen deficiency promotes the reaction [RELA protein binds to NFKB1 protein]] (PMID 11950692)
- Genistein inhibits the reaction [Oxygen deficiency affects the localization of NFKB1 protein] (PMID 23452621)
- Oxygen deficiency promotes the reaction [NFKB1 protein binds to NFKB1 protein] (PMID 17671207)
- Oxygen deficiency promotes the reaction [NFKB1 protein binds to RELA protein] (PMID 17671207)
- Oxygen deficiency promotes the reaction [RELA protein binds to NFKB1 protein] (PMID 11950692)
- Plant Extracts inhibits the reaction [Oxygen deficiency affects the localization of NFKB1 protein] (PMID 23452621)
- Resveratrol inhibits the reaction [Oxygen deficiency affects the localization of NFKB1 protein] (PMID 23452621)
- Rotenone inhibits the reaction [Oxygen deficiency promotes the reaction [RELA protein binds to NFKB1 protein]] (PMID 11950692)
- [Oxygen co-treated with Ozone co-treated with Cannabidiol] results in decreased expression of NFKB2 mRNA (PMID 32992648)
- [Oxygen co-treated with Ozone] results in decreased expression of NFKB2 mRNA (PMID 32992648)
- 3,5-bis(2-fluorobenzylidene)piperidin-4-one inhibits the reaction [Oxygen deficiency results in increased expression of NFKBIA mRNA] (PMID 23452621)
- 3,5-bis(2-fluorobenzylidene)piperidin-4-one inhibits the reaction [Oxygen deficiency results in increased phosphorylation of NFKBIA protein] (PMID 23452621)
- AG 1879 inhibits the reaction [Oxygen deficiency results in increased phosphorylation of NFKBIA protein] (PMID 17671207)
- Curcumin inhibits the reaction [Oxygen deficiency results in increased expression of NFKBIA mRNA] (PMID 23452621)
- Curcumin inhibits the reaction [Oxygen deficiency results in increased phosphorylation of NFKBIA protein] (PMID 23452621)
- Genistein inhibits the reaction [Oxygen deficiency results in increased expression of NFKBIA mRNA] (PMID 23452621)
- Genistein inhibits the reaction [Oxygen deficiency results in increased phosphorylation of NFKBIA protein] (PMID 23452621)
- Plant Extracts inhibits the reaction [Oxygen deficiency results in increased expression of NFKBIA mRNA] (PMID 23452621)
- Plant Extracts inhibits the reaction [Oxygen deficiency results in increased phosphorylation of NFKBIA protein] (PMID 23452621)
- Resveratrol inhibits the reaction [Oxygen deficiency results in increased expression of NFKBIA mRNA] (PMID 23452621)
- Resveratrol inhibits the reaction [Oxygen deficiency results in increased phosphorylation of NFKBIA protein] (PMID 23452621)
- 3,5-bis(2-fluorobenzylidene)piperidin-4-one inhibits the reaction [Oxygen deficiency results in increased expression of NLRP12 mRNA] (PMID 23452621)
- Curcumin inhibits the reaction [Oxygen deficiency results in increased expression of NLRP12 mRNA] (PMID 23452621)
- Genistein inhibits the reaction [Oxygen deficiency results in increased expression of NLRP12 mRNA] (PMID 23452621)
- Plant Extracts inhibits the reaction [Oxygen deficiency results in increased expression of NLRP12 mRNA] (PMID 23452621)
- Resveratrol inhibits the reaction [Oxygen deficiency results in increased expression of NLRP12 mRNA] (PMID 23452621)
- bellidifolin inhibits the reaction [[Oxygen deficiency co-treated with Glucose deficiency] results in increased expression of NLRP3 protein] (PMID 37127800)
- [Oxygen deficiency co-treated with Glucose deficiency] results in increased expression of NLRP3 protein (PMID 37127800)
- 3-(5'-hydroxymethyl-2'-furyl)-1-benzylindazole inhibits the reaction [Oxygen deficiency results in increased expression of NMBR mRNA] (PMID 24349381)
- 3-(5'-hydroxymethyl-2'-furyl)-1-benzylindazole inhibits the reaction [Oxygen deficiency results in increased expression of NMBR protein] (PMID 24349381)
- 3,5-bis(2-fluorobenzylidene)piperidin-4-one inhibits the reaction [Oxygen deficiency results in increased expression of NOD1 mRNA] (PMID 23452621)
- Curcumin inhibits the reaction [Oxygen deficiency results in increased expression of NOD1 mRNA] (PMID 23452621)
- Genistein inhibits the reaction [Oxygen deficiency results in increased expression of NOD1 mRNA] (PMID 23452621)
- Plant Extracts inhibits the reaction [Oxygen deficiency results in increased expression of NOD1 mRNA] (PMID 23452621)
- Resveratrol inhibits the reaction [Oxygen deficiency results in increased expression of NOD1 mRNA] (PMID 23452621)
- 3,5-bis(2-fluorobenzylidene)piperidin-4-one inhibits the reaction [Oxygen deficiency results in increased expression of NOS3 protein] (PMID 23452621)
- 3,5-bis(2-fluorobenzylidene)piperidin-4-one inhibits the reaction [Oxygen deficiency results in increased expression of NOS3 protein modified form] (PMID 23452621)
- Acetylcysteine inhibits the reaction [Oxygen deficiency results in decreased expression of NOS3 protein] (PMID 26906511)
- Curcumin inhibits the reaction [Oxygen deficiency results in increased expression of NOS3 protein] (PMID 23452621)
- Curcumin inhibits the reaction [Oxygen deficiency results in increased expression of NOS3 protein modified form] (PMID 23452621)
- diphenyleneiodonium inhibits the reaction [Oxygen deficiency results in decreased expression of NOS3 protein] (PMID 26906511)
- Folic Acid inhibits the reaction [Oxygen deficiency results in decreased expression of NOS3 protein] (PMID 26906511)
- Genistein inhibits the reaction [Oxygen deficiency results in increased expression of NOS3 protein] (PMID 23452621)
- Genistein inhibits the reaction [Oxygen deficiency results in increased expression of NOS3 protein modified form] (PMID 23452621)
- Plant Extracts inhibits the reaction [Oxygen deficiency results in increased expression of NOS3 protein] (PMID 23452621)
- Plant Extracts inhibits the reaction [Oxygen deficiency results in increased expression of NOS3 protein modified form] (PMID 23452621)
- Resveratrol inhibits the reaction [Oxygen deficiency results in increased expression of NOS3 protein] (PMID 23452621)
- Resveratrol inhibits the reaction [Oxygen deficiency results in increased expression of NOS3 protein modified form] (PMID 23452621)
- U 0126 inhibits the reaction [Oxygen deficiency results in decreased expression of NOS3 protein] (PMID 26906511)
- diphenyleneiodonium inhibits the reaction [Oxygen deficiency results in increased expression of NOX4 protein] (PMID 26906511)
- Folic Acid inhibits the reaction [Oxygen deficiency results in increased expression of NOX4 protein] (PMID 26906511)
- Rosiglitazone inhibits the reaction [Oxygen deficiency results in increased expression of NOX4 mRNA] (PMID 19520921)
- U 0126 inhibits the reaction [Oxygen deficiency results in increased expression of NOX4 protein] (PMID 26906511)
- [Oxygen deficiency co-treated with Catechin] results in increased expression of NOX5 mRNA (PMID 35883890)
- Rotenone inhibits the reaction [Oxygen deficiency results in increased secretion of NPPB protein] (PMID 19542490)
- [Oxygen deficiency co-treated with Mitomycin] results in decreased activity of NQO1 protein (PMID 16226770)
- [Tetrachlorodibenzodioxin co-treated with Mitomycin co-treated with Oxygen deficiency] affects the activity of NQO1 protein (PMID 16226770)
- NR1I3 mRNA results in increased metabolism of Oxygen (PMID 32428594)
- 1-cyclopropyl-4-(4-((5-methyl-3-(3-(4-(trifluoromethoxy)phenyl)-1,2,4-oxadiazol-5-yl)-1H-pyrazol-1-yl)methyl)pyridin-2-yl)piperazine inhibits the reaction [Oxygen deficiency results in increased expression of NRN1 mRNA] (PMID 24403227)
- 17-(dimethylaminoethylamino)-17-demethoxygeldanamycin inhibits the reaction [Oxygen deficiency results in increased expression of NT5E protein] (PMID 27899277)
- deguelin inhibits the reaction [Oxygen deficiency results in increased expression of NT5E protein] (PMID 27899277)
- [dictamnine co-treated with Oxygen deficiency] results in increased expression of OCLN protein (PMID 30266538)
- [Oxygen deficiency co-treated with Blood Glucose deficiency] results in decreased expression of OCLN mRNA (PMID 31816286)
- [Oxygen deficiency co-treated with Blood Glucose deficiency] results in decreased expression of OCLN protein (PMID 31816286)
- zafirlukast inhibits the reaction [[Oxygen deficiency co-treated with Blood Glucose deficiency] results in decreased expression of OCLN mRNA] (PMID 31816286)
- zafirlukast inhibits the reaction [[Oxygen deficiency co-treated with Blood Glucose deficiency] results in decreased expression of OCLN protein] (PMID 31816286)
- Edetic Acid inhibits the reaction [Oxygen deficiency results in increased degradation of OPTC protein] (PMID 22534113)
- lactacystin inhibits the reaction [Oxygen results in decreased metabolism of OTC protein] (PMID 11161710)
- betulin analog promotes the reaction [Oxygen deficiency results in increased expression of PARP1 protein modified form] (PMID 26540049)
- [betulin co-treated with Oxygen] results in increased cleavage of PARP1 protein (PMID 33181113)
- [Betulinic Acid co-treated with Oxygen] results in increased cleavage of PARP1 protein (PMID 33181113)
- [Glucose co-treated with Oxygen deficiency] results in increased activity of PARP1 protein (PMID 27288104)
- N-ethoxymethyl-3-amino-1,2,4-benzotriazine-1,4-dioxide promotes the reaction [Oxygen deficiency results in increased cleavage of PARP1 protein] (PMID 20530905)
- Oxygen deficiency inhibits the reaction [nickel monoxide analog results in increased cleavage of PARP1 protein] (PMID 27270449)
- Oxygen deficiency inhibits the reaction [darinaparsin results in increased expression of PCK1 mRNA] (PMID 22535156)
- 1-cyclopropyl-4-(4-((5-methyl-3-(3-(4-(trifluoromethoxy)phenyl)-1,2,4-oxadiazol-5-yl)-1H-pyrazol-1-yl)methyl)pyridin-2-yl)piperazine inhibits the reaction [Oxygen deficiency results in increased expression of PDGFA mRNA] (PMID 24403227)
- [Apigenin co-treated with Oxygen deficiency] affects the expression of PDGFBB mRNA (PMID 35513012)
- [Apigenin co-treated with Oxygen deficiency] affects the expression of PDGFBB protein (PMID 35513012)
- [Apigenin co-treated with Oxygen deficiency] affects the phosphorylation of PDGFRB protein (PMID 35513012)
- Niclosamide inhibits the reaction [Oxygen deficiency results in increased expression of PDK1 mRNA] (PMID 36318118)
- [Rotenone co-treated with Thenoyltrifluoroacetone] inhibits the reaction [Oxygen deficiency results in increased expression of PDK1 mRNA] (PMID 17671207)
- ST6GAL1 protein promotes the reaction [Oxygen deficiency results in increased expression of PDK1 mRNA] (PMID 29475939)
- Vorinostat inhibits the reaction [Oxygen deficiency results in increased expression of PDK1 protein] (PMID 26305601)
- Niclosamide inhibits the reaction [Oxygen deficiency results in increased expression of PDK3 mRNA] (PMID 36318118)
- SENP1 protein affects the reaction [Oxygen deficiency results in increased expression of PECAM1 protein] (PMID 31953908)
- GSK1210151A promotes the reaction [Oxygen deficiency results in increased expression of PFKFB3 mRNA] (PMID 27292261)
- molibresib promotes the reaction [Oxygen deficiency results in increased expression of PFKFB3 mRNA] (PMID 27292261)
- 1-cyclopropyl-4-(4-((5-methyl-3-(3-(4-(trifluoromethoxy)phenyl)-1,2,4-oxadiazol-5-yl)-1H-pyrazol-1-yl)methyl)pyridin-2-yl)piperazine inhibits the reaction [Oxygen deficiency results in increased expression of PFKFB4 mRNA] (PMID 24403227)
- Amphotericin B inhibits the reaction [Oxygen deficiency results in increased expression of PGK1 mRNA] (PMID 16189267)
- Cadmium inhibits the reaction [Oxygen deficiency results in increased expression of PGK1 mRNA] (PMID 10866824)
- cobaltous chloride promotes the reaction [Oxygen deficiency results in increased expression of PGK1 mRNA] (PMID 23958427)
- Niclosamide inhibits the reaction [Oxygen deficiency results in increased expression of PGK1 mRNA] (PMID 36318118)
- [Oxygen co-treated with Ozone co-treated with Cannabidiol] results in decreased expression of PIK3CB mRNA (PMID 32992648)
- [Oxygen co-treated with Ozone] results in decreased expression of PIK3CB mRNA (PMID 32992648)
- [Oxygen co-treated with Ozone co-treated with Cannabidiol] results in decreased expression of PIK3CD mRNA (PMID 32992648)
- [Oxygen co-treated with Ozone] results in decreased expression of PIK3CD mRNA (PMID 32992648)
- [Glucose deficiency co-treated with Oxygen deficiency] results in decreased phosphorylation of PIK3R1 protein (PMID 38528077)
- nuciferine inhibits the reaction [[Glucose deficiency co-treated with Oxygen deficiency] results in decreased phosphorylation of PIK3R1 protein] (PMID 38528077)
- [Oxygen co-treated with Ozone co-treated with Cannabidiol] results in decreased expression of PIK3R1 mRNA (PMID 32992648)
- [Oxygen co-treated with Ozone] results in decreased expression of PIK3R1 mRNA (PMID 32992648)
- Wortmannin inhibits the reaction [nuciferine inhibits the reaction [[Glucose deficiency co-treated with Oxygen deficiency] results in decreased phosphorylation of PIK3R1 protein]] (PMID 38528077)
- [Glucose deficiency co-treated with Oxygen deficiency] results in decreased phosphorylation of PIK3R2 protein (PMID 38528077)
- nuciferine inhibits the reaction [[Glucose deficiency co-treated with Oxygen deficiency] results in decreased phosphorylation of PIK3R2 protein] (PMID 38528077)
- [Oxygen co-treated with Ozone co-treated with Cannabidiol] results in decreased expression of PIK3R2 mRNA (PMID 32992648)
- [Oxygen co-treated with Ozone] results in decreased expression of PIK3R2 mRNA (PMID 32992648)
- Wortmannin inhibits the reaction [nuciferine inhibits the reaction [[Glucose deficiency co-treated with Oxygen deficiency] results in decreased phosphorylation of PIK3R2 protein]] (PMID 38528077)
- [Glucose deficiency co-treated with Oxygen deficiency] results in decreased phosphorylation of PIK3R3 protein (PMID 38528077)
- nuciferine inhibits the reaction [[Glucose deficiency co-treated with Oxygen deficiency] results in decreased phosphorylation of PIK3R3 protein] (PMID 38528077)
- Wortmannin inhibits the reaction [nuciferine inhibits the reaction [[Glucose deficiency co-treated with Oxygen deficiency] results in decreased phosphorylation of PIK3R3 protein]] (PMID 38528077)
- [2-(1H-indazol-4-yl)-6-(4-methanesulfonylpiperazin-1-ylmethyl)-4-morpholin-4-ylthieno(3,2-d)pyrimidine co-treated with Sorafenib co-treated with Oxygen deficiency] results in decreased expression of PIM1 protein (PMID 23036488)
- [Sorafenib co-treated with 2-(1H-indazol-4-yl)-6-(4-methanesulfonylpiperazin-1-ylmethyl)-4-morpholin-4-ylthieno(3,2-d)pyrimidine] inhibits the reaction [Oxygen deficiency results in increased expression of PIM1 protein] (PMID 23036488)
- [Sorafenib co-treated with Oxygen deficiency] results in decreased expression of PIM1 protein (PMID 23036488)
- Sorafenib inhibits the reaction [Oxygen deficiency results in increased expression of PIM1 protein] (PMID 23036488)
- bruceine D affects the reaction [Oxygen deficiency affects the expression of PKM protein] (PMID 34900531)
- [N-(oxo-5,6-dihydrophenanthridin-2-yl)-N,N-dimethylacetamide hydrochloride co-treated with PLAT protein] inhibits the reaction [[Oxygen deficiency co-treated with Blood Glucose deficiency] results in increased expression of VCAM1 protein] (PMID 29651748)
- N-(oxo-5,6-dihydrophenanthridin-2-yl)-N,N-dimethylacetamide hydrochloride inhibits the reaction [PLAT protein promotes the reaction [[Oxygen deficiency co-treated with Blood Glucose deficiency] results in increased degradation of TJP1 protein]] (PMID 23876515)
- PLAT protein promotes the reaction [[Oxygen deficiency co-treated with Blood Glucose deficiency] results in increased degradation of TJP1 protein] (PMID 23876515)
- genipin inhibits the reaction [Oxygen deficiency results in increased expression of PLAU protein] (PMID 29630948)
- Oxygen deficiency promotes the reaction [SORL1 protein binds to PLAUR protein] (PMID 23486467)
- 1-cyclopropyl-4-(4-((5-methyl-3-(3-(4-(trifluoromethoxy)phenyl)-1,2,4-oxadiazol-5-yl)-1H-pyrazol-1-yl)methyl)pyridin-2-yl)piperazine inhibits the reaction [Oxygen deficiency results in increased expression of PLIN2 mRNA] (PMID 24403227)
- Deferoxamine promotes the reaction [Oxygen deficiency results in increased expression of PLIN2 protein] (PMID 34648812)
- [FV-429 compound co-treated with Oxygen deficiency] affects the expression of PLIN2 protein (PMID 34648812)
- [FV-429 compound co-treated with Paclitaxel] inhibits the reaction [Oxygen deficiency results in increased expression of PLIN2 protein] (PMID 34648812)
- [Paclitaxel co-treated with FV-429 compound co-treated with Deferoxamine] promotes the reaction [Oxygen deficiency results in increased expression of PLIN2 protein] (PMID 34648812)
- [Paclitaxel co-treated with FV-429 compound] inhibits the reaction [Oxygen deficiency results in increased expression of PLIN2 mRNA] (PMID 34648812)
- [Paclitaxel co-treated with FV-429 compound] inhibits the reaction [Oxygen deficiency results in increased expression of PLIN2 protein] (PMID 34648812)
- [eprenetapopt co-treated with Oxygen deficiency] promotes the reaction [Cisplatin results in increased expression of PMAIP1 mRNA] (PMID 29690507)
- Oxygen deficiency promotes the reaction [Cisplatin results in increased expression of PMAIP1 mRNA] (PMID 29690507)
- Oxygen promotes the reaction [PON1 protein affects the metabolism of Paraoxon] (PMID 16391483)
- diphenyleneiodonium inhibits the reaction [[POR protein results in increased metabolism of Diquat] which results in increased metabolism of Oxygen] (PMID 21215309)
- diphenyleneiodonium inhibits the reaction [[POR protein results in increased metabolism of Paraquat] which results in increased metabolism of Oxygen] (PMID 21215309)
- NADP promotes the reaction [[POR protein results in increased metabolism of Diquat] which results in increased metabolism of Oxygen] (PMID 21215309)
- NADP promotes the reaction [[POR protein results in increased metabolism of Paraquat] which results in increased metabolism of Oxygen] (PMID 21215309)
- [POR protein results in increased metabolism of Diquat] which results in increased metabolism of Oxygen (PMID 21215309)
- [POR protein results in increased metabolism of Paraquat] which results in increased metabolism of Oxygen (PMID 21215309)
- 2-(2-amino-3-methoxyphenyl)-4H-1-benzopyran-4-one inhibits the reaction [Oxygen deficiency results in increased expression of POSTN protein] (PMID 23728938)
- POSTN protein affects the reaction [Oxygen deficiency results in increased expression of VEGFA mRNA] (PMID 23728938)
- POSTN protein affects the reaction [Oxygen deficiency results in increased secretion of VEGFA protein] (PMID 23728938)
- [Oxygen deficiency co-treated with Oxygen] results in decreased expression of PPARG mRNA (PMID 34995009)
- [Oxygen deficiency co-treated with Oxygen] results in decreased expression of PPARG protein (PMID 34995009)
- PPARG protein inhibits the reaction [[Oxygen deficiency co-treated with Oxygen] results in decreased expression of VIM protein] (PMID 34995009)
- 1-cyclopropyl-4-(4-((5-methyl-3-(3-(4-(trifluoromethoxy)phenyl)-1,2,4-oxadiazol-5-yl)-1H-pyrazol-1-yl)methyl)pyridin-2-yl)piperazine inhibits the reaction [Oxygen deficiency results in increased expression of PPL mRNA] (PMID 24403227)
- 1-cyclopropyl-4-(4-((5-methyl-3-(3-(4-(trifluoromethoxy)phenyl)-1,2,4-oxadiazol-5-yl)-1H-pyrazol-1-yl)methyl)pyridin-2-yl)piperazine inhibits the reaction [Oxygen deficiency results in increased expression of PPP2R5B mRNA] (PMID 24403227)
- [Oxygen deficiency co-treated with Catechin] results in increased expression of PRDX3 mRNA (PMID 35883890)
- [Oxygen deficiency co-treated with Catechin] results in increased expression of PRDX4 mRNA (PMID 35883890)
- 2-(4-morpholinyl)-8-phenyl-4H-1-benzopyran-4-one inhibits the reaction [Oxygen deficiency results in increased activity of and results in increased localization of PRKCD protein] (PMID 11424089)
- bisindolylmaleimide II inhibits the reaction [Oxygen deficiency results in increased activity of and results in increased localization of PRKCD protein] (PMID 11424089)
- Oxygen deficiency results in increased activity of and results in increased localization of PRKCD protein (PMID 11424089)
